Possible Homo sapiens genes, matched automatically to the figure's text: RIPK1, CYP2E1, RIPK3, MLKL, HMGB1, PSMC1, OGT, PSMA2, GLA

Caption: Relationship between necroptosis and alcoholic liver disease (ALD). Excessive alcohol consumption causes hepatic necroptosis, featured by increased expression of RIPK1 and RIPK3, which aggravates liver injury, steatosis and inflammation, eventually resulting in ALD. Elevated RIPK3 expression following alcohol exposure contributes to necroptosis, steatosis and mitochondrial ROS production, and RIPK1 activity is required for alcohol‐induced hepatic inflammation. Alcohol‐induced decreased expression of proteasome subunit α‐2 (PSMA2) and proteasome 26S subunit ATPase 1 (PSMC1) may lead to the hepatic accumulation of RIPK3. Furthermore, cytochrome P450 2E1 (CYP2E1) has been implicated as the upstream of RIPK3, while c‐jun N‐terminal kinase (JNK) acts as the downstream of RIPK3. O‐GlcNAc transferase (OGT) negatively regulates necroptosis via reducing the protein stability and expression of RIPK3. In addition, nuclear factor (erythroid‐derived 2)‐like 2 (Nrf2) pathway ameliorates alcohol‐induced liver injury by inhibiting necroptosis
Paper: Roles of necroptosis in alcoholic liver disease and hepatic pathogenesis. Ying Zhou, et al. Cell Prolif. 2022 Mar;55(3):e13193. PMC8891559, F2
Pathway figure: Necroptosis in alcoholic liver disease and hepatic pathogenesis
